PAPSS2 (3-phosphoadenosine 5-phosphosulfate synthase 2)
Signalling relations curated in SPIKE. Organism: Homo sapiens.

- Interacts with: VHL (Y2H) [PMID 17145710, 17353931]